Atp1a3 mouse PMID:23652595
Organism: Mus musculus
Type: Gene Ontology causal activity model
Gene products: Atp1a3

Activities:
1. activity of Atp1a3 [mutant phenotype: PMID 23652595]
   occurs in: cerebellar cortex [PMID 23652595]
   is causally upstream of or within inhibitory chemical synaptic transmission [mutant phenotype: PMID 23652595]

2. activity of Atp1a3 [mutant phenotype: PMID 23652595]
   is causally upstream of or within neuromuscular process [mutant phenotype: PMID 23652595]